Organism: Homo sapiens
Location: Membrane; Multi-pass membrane protein
General function: Involved in ion channel activity
Specific function: This protein mediates the voltage-dependent sodium ion permeability of excitable membranes. Assuming opened or closed conformations in response to the voltage difference across the membrane, the protein forms a sodium-selective channel through which sodium ions may pass in accordance with their electrochemical gradient. It is a tetrodotoxin-resistant sodium channel isoform. Its electrophysiological properties vary depending on the type of the associated beta subunits (in vitro). Plays a role in neuropathic pain mechanisms
Domains: Ion_trans (PF00520), Na_trans_assoc (PF06512)

Pathways
3-Methylthiofentanyl Action Pathway (SMP00679); Alfentanil Action Pathway (SMP00413); Alvimopan Action Pathway (SMP00685); Anileridine Action Pathway (SMP00674); Benzocaine Action Pathway (SMP00392); Bupivacaine Action Pathway (SMP00393); Buprenorphine Action Pathway (SMP00684); Carfentanil Action Pathway (SMP00414); Chloroprocaine Action Pathway (SMP00394); Citalopram Action Pathway (SMP00424); Cocaine Action Pathway (SMP00395); Codeine Action Pathway (SMP00405); Desipramine Action Pathway (SMP00423); Dezocine Action Pathway (SMP00676); Dibucaine Action Pathway (SMP00396); Dihydromorphine Action Pathway (SMP00689); Dimethylthiambutene Action Pathway (SMP00680); Diphenoxylate Action Pathway (SMP00675); Escitalopram Action Pathway (SMP00425); Ethylmorphine Action Pathway (SMP00681); Fentanyl Action Pathway (SMP00415); Fluoxetine Action Pathway (SMP00426); Heroin Action Pathway (SMP00407); Hydrocodone Action Pathway (SMP00411); Hydromorphone Action Pathway (SMP00410); Imipramine Action Pathway (SMP00422); Ketobemidone  Action Pathway (SMP00690); Levallorphan Action Pathway (SMP00683); Levobupivacaine Action Pathway (SMP00397); Levomethadyl Acetate Action Action Pathway (SMP00677); Levorphanol Action Pathway (SMP00673); Lidocaine (Local Anaesthetic) Action Pathway (SMP00398); Lidocaine (Local Anaesthetic) Metabolism Pathway (SMP00620); Mepivacaine Action Pathway (SMP00399); Methadone Action Pathway (SMP00408); Methadyl Acetate Action Pathway (SMP00678); Morphine Action Pathway (SMP00406); Nalbuphine Action Pathway (SMP00691); Naloxone Action Pathway (SMP00688); Naltrexone Action Pathway (SMP00687); Nicotine Action Pathway (SMP00431); Oxybuprocaine Action Pathway (SMP00400); Oxycodone Action Pathway (SMP00409); Oxymorphone Action Pathway (SMP00412); Pentazocine Action Pathway (SMP00686); Prilocaine Action Pathway (SMP00401); Procaine Action Pathway (SMP00402); Proparacaine Action Pathway (SMP00403); Propoxyphene Action Pathway (SMP00672); Remifentanil Action Pathway (SMP00416); Ropivacaine Action Pathway (SMP00404); Sufentanil Action Pathway (SMP00417); Tramadol Action Action Pathway (SMP00671)

Associated metabolites
Sodium; Benzocaine; Lidocaine (PMID 17077153, 19088384, 20585544); Ropivacaine (PMID 17139284, 17016423, 10781449); Bupivacaine (PMID 17139284, 17016423, 20685573); Hexylcaine (PMID 17139284, 17016423); Dibucaine (PMID 17139284, 17016423, 9742684, 8798723); Dyclonine (PMID 17139284, 17016423, 10355012, 9476974); Procaine (PMID 17139284, 17016423, 9768788, 8581044, 2167458); Proparacaine (PMID 17139284, 17016423, 9476974); Oxybuprocaine (PMID 17139284, 17016423, 19429093); Cocaine (PMID 17139284, 17016423); Mepivacaine (PMID 17139284, 17016423, 20044988); Levobupivacaine (PMID 17139284, 17016423, 16418020, 10969308, 11094008); Chloroprocaine (PMID 17139284, 17016423, 8418714); Orphenadrine (PMID 10344632)

Gene Ontology
Component: macromolecular complex; voltage-gated sodium channel complex; sodium channel complex; cation channel complex; ion channel complex; cell part; protein complex; membrane
Function: cation channel activity; voltage-gated sodium channel activity; sodium channel activity; transporter activity; ion channel activity; ion transmembrane transporter activity; substrate-specific transmembrane transporter activity; transmembrane transporter activity
Process: transmembrane transport; establishment of localization; monovalent inorganic cation transport; sodium ion transport; cation transport; ion transport; transport

References
PMID 16641997, PMID 9839820

Protein: Sodium channel protein type 10 subunit alpha (gene SCN10A, UniProt Q9Y5Y9, HMDBP09090, locus 3p22.2); also called PN3, Peripheral nerve sodium channel 3, Sodium channel protein type X subunit alpha, Voltage-gated sodium channel subunit alpha Nav1.8, hPN3